EC 4.2.1.161: bisanhydrobacterioruberin hydratase (BRENDA)
Reaction: bacterioruberin = bisanhydrobacterioruberin + 2 H2O
Class: Lyases > Carbon-oxygen lyases > Hydro-lyases
Synonyms: c0505, C50 carotenoid 2'',3''-hydratase, CruF
BRENDA pathways: carotenoid biosynthesis
MetaCyc pathways: bacterioruberin biosynthesis

Protein in Haloarcula japonica: cruF (A0A0A1GNF2) [Yang 2015a, Yang 2015b]
Reaction and mechanism in Haloarcula japonica: bacterioruberin = bisanhydrobacterioruberin + 2 H2O ((overall reaction)) [Yang 2015a]; bacterioruberin = monoanhydrobacterioruberin + H2O ((1a)) [Yang 2015a]; monoanhydrobacterioruberin = bisanhydrobacterioruberin + H2O ((1b)) [Yang 2015a]
Natural substrates and products in Haloarcula japonica: bisanhydrobacterioruberin + 2 H2O -> bacterioruberin (the enzyme is involved in biosynthesis of the C50 carotenoid bacterioruberin. It introduced hydroxyl groups to C3'' and C3''' of bisanhydrobacterioruberin to generate bacterioruberin) [Yang 2015a]; bisanhydrobacterioruberin + H2O -> monoanhydrobacterioruberin (the enzyme is involved in biosynthesis of the C50 carotenoid bacterioruberin) [Yang 2015a]; monoanhydrobacterioruberin + H2O -> bacterioruberin (the enzyme is involved in biosynthesis of the C50 carotenoid bacterioruberin) [Yang 2015a]; bacterioruberin <=> bisanhydrobacterioruberin + 2 H2O (overall reaction) [Yang 2015b]; bacterioruberin <=> monoanhydrobacterioruberin + H2O [Yang 2015b]; monoanhydrobacterioruberin <=> bisanhydrobacterioruberin + H2O [Yang 2015b]
Substrates and products in Haloarcula japonica: bisanhydrobacterioruberin + 2 H2O -> bacterioruberin (the enzyme introduced hydroxyl groups to C3'' and C3''' of bisanhydrobacterioruberin to generate bacterioruberin) [Yang 2015a]; bisanhydrobacterioruberin + H2O -> monoanhydrobacterioruberin [Yang 2015a]; monoanhydrobacterioruberin + H2O -> bacterioruberin [Yang 2015a]; enzyme C0505 catalyzes the reaction that introduces hydroxyl groups to C3'' and C3''' [Yang 2015b]
Function in Haloarcula japonica: malfunction (the deletion mutant strain DELTAc0505 shows the same growth rate as wild-type strain. The main cartotenoid products of the mutant strain are monoanhydrobacterioruberin and bisanhydrobacterioruberin. When plasmid pJc0505 containing the intact c0505 gene is introduced into the DELTAc0507 strain, the transformant restores the production of bacterioruberin) [Yang 2015a]; metabolism (the enzyme is involved in biosynthesis of the C50 carotenoid bacterioruberin) [Yang 2015a]; evolution (C0505, the C50 carotenoid 2'',3''-hydratase from Haloarcula japonica, is a homologue of the CruF-type carotenoid 1,2-hydratase) [Yang 2015b]; metabolism (the gene cluster, including genes c0507, c0506, and c0505, is involved in the synthesis of bacterioruberin. Genes c0507, c0506, and c0505 encode a carotenoid 3,4-desaturase (CrtD), a bifunctional lycopene elongase and 1,2-hydratase (LyeJ), and a C50 carotenoid 2'',3''-hydratase (CruF), respectively. The three carotenoid biosynthetic enzymes catalyze the reactions that convert lycopene to bacterioruberin in Haloarcula japonica. Biosynthetic pathway of C50 carotenoids, overview) [Yang 2015b]
Variants in Haloarcula japonica: construction of an enzyme deletion DELTAc0505 mutant strain, the mutant is constructed by homologous recombination. The transcriptions of genes c0507 and c0506 in the DELTAc0505 strain are confirmed by RT-PCR, and the disruption of c0505 does not affect the expression of the upstream genes in the same cluster. In vivo complementation using intact c0505 gene introduced into transformant DELTAc0505(pJc0505), the carotenoid composition of the DELTAc0505(pJc0505) transformant is restored and similar to that of the wild-type [Yang 2015b]
Cloning in Haloarcula japonica: gene cruF or c0505, functional complementation of enzyme-deficient mutant DELTAc0505 by expression of the intact gene c0505 [Yang 2015b]
Names used in Haloarcula japonica: c0505 [Yang 2015a, Yang 2015b]; CruF [Yang 2015a, Yang 2015b]; C50 carotenoid 2'',3''-hydratase [Yang 2015b]

Protein in Haloarcula japonica JCM 7785: cruF (A0A0A1GNF2) [Yang 2015b]
Natural substrates and products in Haloarcula japonica JCM 7785: bacterioruberin <=> bisanhydrobacterioruberin + 2 H2O (overall reaction) [Yang 2015b]; bacterioruberin <=> monoanhydrobacterioruberin + H2O [Yang 2015b]; monoanhydrobacterioruberin <=> bisanhydrobacterioruberin + H2O [Yang 2015b]
Substrates and products in Haloarcula japonica JCM 7785: enzyme C0505 catalyzes the reaction that introduces hydroxyl groups to C3'' and C3''' [Yang 2015b]

References:
[Yang 2015a] Yang, Y.; Yatsunami, R.; Ando, A.; Miyoko, N.; Fukui, T.; Takaichi, S.; Nakamura, S. Complete biosynthetic pathway of the C50 carotenoid bacterioruberin from lycopene in the extremely halophilic archaeon Haloarcula japonica (2015), J. Bacteriol., 197, 1614-1623.
[Yang 2015b] Yang, Y.; Yatsunami, R.; Ando, A.; Miyoko, N.; Fukui, T.; Takaichi, S.; Nakamura, S. Complete biosynthetic pathway of the C50 carotenoid bacterioruberin from lycopene in the extremely halophilic archaeon Haloarcula japonica (2015), J. Bacteriol., 197, 1614-1623 .